A KEGG ortholog group

[Pathways]
- Mitophagy - animal (map04137)
- Autophagy - animal (map04140)
- mTOR signaling pathway (map04150)
- AMPK signaling pathway (map04152)
- Longevity regulating pathway (map04211)
- Alzheimer disease (map05010)
- Amyotrophic lateral sclerosis (map05014)
- Huntington disease (map05016)
- Spinocerebellar ataxia (map05017)
- Pathways of neurodegeneration - multiple diseases (map05022)

[Functional classification]
- KEGG Orthology (KO) > Brite Hierarchies > Protein families: metabolism > Protein kinases
- KEGG Orthology (KO) > Brite Hierarchies > Protein families: genetic information processing > Membrane trafficking
- KEGG Orthology (KO) > Brite Hierarchies > Protein families: genetic information processing > Mitochondrial biogenesis
- Enzymes > 2. Transferases > 2.7  Transferring phosphorus-containing groups > 2.7.11  Protein-serine/threonine kinases > 2.7.11.1  non-specific serine/threonine protein kinase
- Protein kinases > Serine/threonine kinases: Other > ULK family [OT]
- Membrane trafficking > Autophagy > Autophagosome formation proteins > ULK complex
- Mitochondrial biogenesis > Mitochondrial quality control factors > Mitophagy factors > Parkin-independent mechanism factors

Name of this ortholog: serine/threonine-protein kinase ULK1
KEGG ortholog K21357
Symbol: ULK1
EC: 2.7.11.1

[Genes in model organisms]
- Homo sapiens (human): ULK1
- Mus musculus (house mouse): Ulk1
- Rattus norvegicus (rat): Ulk1
- Danio rerio (zebrafish): ulk1a, ulk1b

[References]
- Kuroyanagi H et al. Human ULK1, a novel serine/threonine kinase related to UNC-51 kinase of Caenorhabditis elegans: cDNA cloning, expression, and chromosomal assignment. Genomics 51:76-85 (1998) PMID:9693035
- Egan DF et al. Phosphorylation of ULK1 (hATG1) by AMP-activated protein kinase connects energy sensing to mitophagy. Science 331:456-61 (2011) doi:10.1126/science.1196371
